Malonyl-CoA biosynthesis in Campylobacter curvus (strain 525.92)

Class: Lipid metabolism

Sub-pathway: malonyl-CoA from acetyl-CoA
Step 1 of 1: Acetyl-coenzyme A carboxylase carboxyl transferase subunit alpha, gene accA (Ccur92_03500), UniProt A7GWR2, EC 2.1.3.15
  N(6)-carboxybiotinyl-L-lysyl-[protein] + acetyl-CoA = N(6)-biotinyl-L-lysyl-[protein] + malonyl-CoA [RHEA:54728]
  Location: Cytoplasm
  Function: Component of the acetyl coenzyme A carboxylase (ACC) complex. First, biotin carboxylase catalyzes the carboxylation of biotin on its carrier protein (BCCP) and then the CO(2) group is transferred by the carboxyltransferase to acetyl-CoA to form malonyl-CoA.
  Evidence for the pathway: by sequence model
